T-box(Gly) regulon
Streptococcus sanguinis SK36, RegPrecise 3

Biological process: Amino acid metabolism
Effector: Gly-tRNA
Regulator family: RF00230
Regulog: T-box(Gly) - Streptococcaceae
Regulator type: RNA regulatory element
Size: 4 genes in 1 operons
Method: comparative genomics reconstruction; positions are relative to the first gene's start codon

Regulated operons:
Operon SSA_1881-glyQ-glyS-ylaC
  Element: TATAATCTTTTTTAG... at -228 (score 39.5)
  SSA_1881: hypothetical protein
  glyQ (SSA_1880): Glycyl-tRNA synthetase alpha chain (EC 6.1.1.14)
  glyS (SSA_1879): Glycyl-tRNA synthetase beta chain (EC 6.1.1.14)
  ylaC (SSA_1878): hypothetical protein
